EC 2.4.2.43: lipid IVA 4-amino-4-deoxy-L-arabinosyltransferase (BRENDA)
Reaction: 4-amino-4-deoxy-alpha-L-arabinopyranosyl ditrans,octacis-undecaprenyl phosphate + alpha-Kdo-(2->4)-alpha-Kdo-(2->6)-lipid A = alpha-Kdo-(2->4)-alpha-Kdo-(2->6)-[4-P-L-Ara4N]-lipid A + ditrans,octacis-undecaprenyl phosphate
Class: Transferases > Glycosyltransferases > Pentosyltransferases
Synonyms: 4-amino-4-deoxy-L-arabinose transferase, aminoarabinose transferase, arnT, L-Ara4N transferase, undecaprenyl phosphate-alpha-4-amino-4-deoxy-L-arabinose arabinosyl transferase
MetaCyc pathways: polymyxin resistance

Trent, M.S.; Ribeiro, A.A.; Lin, S.; Cotter, R.J.; Raetz, C.R. An inner membrane enzyme in Salmonella and Escherichia coli that transfers 4-amino-4-deoxy-L-arabinose to lipid A: induction on polymyxin-resistant mutants and role of a novel lipid-linked donor (2001), J. Biol. Chem., 276, 43122-43131.
Organisms: Salmonella enterica subsp. enterica serovar Typhimurium
Reaction and mechanism: 4-amino-4-deoxy-alpha-L-arabinopyranosyl ditrans,octacis-undecaprenyl phosphate + lipid IVA = lipid IIA + ditrans,octacis-undecaprenyl phosphate (lipid IV(A) = 2-deoxy-2-[[(3R)-3-hydroxypentadecanoyl]amino]-3-O-[(3R)-3-hydroxytetradecanoyl]-4-O-phosphono-beta-D-glucopyranosyl-(1->6)-2-deoxy-3-O-[(3R)-3-hydroxytetradecanoyl]-2-[[(3R)-3-hydroxytetradecanoyl]amino]-1-O-phosphono-alpha-D-glucopyranose. Lipid II(A) = 2-deoxy-2-[[(3R)-3-hydroxypentadecanoyl]amino]-3-O-[(3R)-3-hydroxytetradecanoyl]-4-O-phosphono-beta-D-glucopyranosyl-(1->6)-2-deoxy-3-O-[(3R)-3-hydroxytetradecanoyl]-2-[[(3R)-3-hydroxytetradecanoyl]amino]-1-alpha-D-glucopyranose)
Natural substrates and products: 4-amino-4-deoxy-alpha-L-arabinopyranosyl undecaprenyl phosphate + lipid IV(A) -> lipid II(A) + undecaprenyl phosphate (ArnT adds a single 4-amino-4-deoxy-alpha-L-arabinose unit to the 1-phosphate moiety of the tetraacylated lipid A precursor, lipid IV(A), which lacks Kdo and forms lipid II (A). Transfer to lipid A occurs on the periplasmic side of the inner membrane. ArnT is a bifunctional glycosyltransferase in that it can incorporate two 4-amino-4-deoxy-alpha-L-arabinose units. Lipid IV(A) = 2-deoxy-2-[[(3R)-3-hydroxypentadecanoyl]amino]-3-O-[(3R)-3-hydroxytetradecanoyl]-4-O-phosphono-beta-D-glucopyranosyl-(1->6)-2-deoxy-3-O-[(3R)-3-hydroxytetradecanoyl]-2-[[(3R)-3-hydroxytetradecanoyl]amino]-1-O-phosphono-alpha-D-glucopyranose. Lipid II(A) = 2-deoxy-2-[[(3R)-3-hydroxypentadecanoyl]amino]-3-O-[(3R)-3-hydroxytetradecanoyl]-4-O-phosphono-beta-D-glucopyranosyl-(1->6)-2-deoxy-3-O-[(3R)-3-hydroxytetradecanoyl]-2-[[(3R)-3-hydroxytetradecanoyl]amino]-1-alpha-D-glucopyranose)
Substrates and products: 4-amino-4-deoxy-alpha-L-arabinopyranosyl undecaprenyl phosphate + lipid IV(A) -> lipid II(A) + undecaprenyl phosphate (ArnT adds a single 4-amino-4-deoxy-alpha-L-arabinose unit to the 1-phosphate moiety of the tetraacylated lipid A precursor. Lipid IV(A), which lacks Kdo and forms lipid II (A)lipid IV(A) = 2-deoxy-2-[[(3R)-3-hydroxypentadecanoyl]amino]-3-O-[(3R)-3-hydroxytetradecanoyl]-4-O-phosphono-beta-D-glucopyranosyl-(1->6)-2-deoxy-3-O-[(3R)-3-hydroxytetradecanoyl]-2-[[(3R)-3-hydroxytetradecanoyl]amino]-1-O-phosphono-alpha-D-glucopyranose. Lipid II(A) = 2-deoxy-2-[[(3R)-3-hydroxypentadecanoyl]amino]-3-O-[(3R)-3-hydroxytetradecanoyl]-4-O-phosphono-beta-D-glucopyranosyl-(1->6)-2-deoxy-3-O-[(3R)-3-hydroxytetradecanoyl]-2-[[(3R)-3-hydroxytetradecanoyl]amino]-1-alpha-D-glucopyranose)
Activators (+): Triton X-100 (transferasetransfer of the 4-amino-4-deoxy-alpha-L-arabinose unit from its putative isoprenoid carrier, undecaprenyl phosphate-4-amino-4-deoxy-alpha-L-arabinose, to the radiolabeled acceptor [4'-32P]lipid IV(A) is dependent upon the presence of the nonionic detergent Triton X-100, with maximal activity observed at 0.2% in the assay system)
Inhibitors (-): Ca2+ (Cacl2, inhibits above 1 mM); Mg2+ (Mgcl2, inhibits above 1 mM)
Localisation: membrane (inner membrane)
pH optimum: 6.5
Temperature optimum: 30 °C (assay at)
Cloning: overxpression of the L-Ara4N lipid A transferase (ArnT) behind a T7lac promoter
Names used: L-Ara4N transferase

Impellitteri, N.A.; Merten, J.A.; Bretscher, L.E.; Klug, C.S. Identification of a functionally important loop in Salmonella typhimurium ArnT (2010), Biochemistry, 49, 29-35.
Organisms: Salmonella enterica subsp. enterica serovar Typhimurium
Natural substrates and products: 4-amino-4-deoxy-alpha-L-arabinopyranosyl di-trans,poly-cis-undecaprenyl phosphate + lipid IVA -> lipid IIA + di-trans,poly-cis-undecaprenyl phosphate (ArnT confers resistance to the antibiotic polymyxin in Salmonella typhimurium and Escherichia coli through the modification of lipid A, a major component of the outer surface of Gram-negative bacteria. ArnT transfers a neutral aminoarabinose moiety onto the negative phosphate groups of lipid A, reducing the surface charge of the bacteria and preventing cationic peptides such as polymyxin from electrostatically recognizing and killing the bacteria. Only small amounts of ArnT are necessary to provide resistance against polymyxin to the bacterial cell)
Substrates and products: 4-amino-4-deoxy-alpha-L-arabinopyranosyl di-trans,poly-cis-undecaprenyl phosphate + lipid IVA -> lipid IIA + di-trans,poly-cis-undecaprenyl phosphate
Function: physiological function (ArnT confers resistance to the antibiotic polymyxin in Salmonella typhimurium and Escherichia coli through the modification of lipid A, a major component of the outer surface of Gram-negative bacteria. ArnT transfers a neutral aminoarabinose moiety onto the negative phosphate groups of lipid A, reducing the surface charge of the bacteria and preventing cationic peptides such as polymyxin from electrostatically recognizing and killing the bacteria. Only small amounts of ArnT are necessary to provide resistance against polymyxin to the bacterial cell)
Localisation: inner membrane
Variants: C148A/C149A/C173S/C216S/C318S/C383S/C400S/C411S (when assayed for growth in the presence of polymyxin, the cysteine-free construct of ArnT supports growth at a level similar to that of the native protein); C148S/C149S/C173S/C216S/C318S/C383S/C400S/C411S (mutant enzyme is inactive); C173S/C216S/C318S/C383S/C400S/C411S (when assayed for growth in the presence of polymyxin, the cysteine-free construct of ArnT supports growth at 70% of the native protein); analysis of 31 point mutations within a putative periplasmic loop of the cysteine-free ArnT protein, carried out using an in vivo growth assay coupled with expression studies, identification of the first time specific critical residues within the bacterial transferase. These critical residues fall into two categories: those that disrupt initial protein folding or membrane localization and those that fail to confer in vivo resistance to polymyxin despite being expressed to the inner membrane
Subunits: the secondary structure of ArnT is not dependent on disulfide bridges, Salmonella typhimurium ArnT contains no disulfide bonds
Names used: arnT

Trent, M.S.; Ribeiro, A.A.; Doerrler, W.T.; Lin, S.; Cotter, R.J.; Raetz, C.R. Accumulation of a polyisoprene-linked amino sugar in polymyxin-resistant Salmonella typhimurium and Escherichia coli: structural characterization and transfer to lipid A in the periplasm (2001), J. Biol. Chem., 276, 43132-43144.
Organisms: Escherichia coli, Salmonella enterica subsp. enterica serovar Typhimurium
Protein: polymyxin-resistant mutant WD901 of strain K12 [Escherichia coli]; polymyxin-resistant mutant [Salmonella enterica subsp. enterica serovar Typhimurium]
Natural substrates and products: 4-amino-4-deoxy-alpha-L-arabinopyranosyl di-trans,poly-cis-undecaprenyl phosphate + lipid IVA -> lipid IIA + di-trans,poly-cis-undecaprenyl phosphate (the reaction is part of a enzymatic pathway by which Gram-negative bacteria acquire antibiotic resistance) [Salmonella enterica subsp. enterica serovar Typhimurium, Escherichia coli]
Substrates and products: 4-amino-4-deoxy-alpha-L-arabinopyranosyl di-trans,poly-cis-undecaprenyl phosphate + lipid IVA -> lipid IIA + di-trans,poly-cis-undecaprenyl phosphate [Salmonella enterica subsp. enterica serovar Typhimurium, Escherichia coli]
pH optimum: 6.5 (assay at) [Salmonella enterica subsp. enterica serovar Typhimurium, Escherichia coli]
Temperature optimum: 30 °C (assay at) [Salmonella enterica subsp. enterica serovar Typhimurium, Escherichia coli]
Names used: arnT [Salmonella enterica subsp. enterica serovar Typhimurium, Escherichia coli]

Bretscher, L.E.; Morrell, M.T.; Funk, A.L.; Klug, C.S. Purification and characterization of the L-Ara4N transferase protein ArnT from Salmonella typhimurium (2006), Protein Expr. Purif., 46, 33-39.
Organisms: Salmonella enterica subsp. enterica serovar Typhimurium
Protein: arnT (O52327)
Natural substrates and products: 4-amino-4-deoxy-alpha-L-arabinopyranosyl di-trans,poly-cis-undecaprenyl phosphate + lipid IVA -> lipid IIA + di-trans,poly-cis-undecaprenyl phosphate
Localisation: inner membrane
Subunits: x * 59000, SDS-PAGE
Molecular weight: 59000 Da (x * 59000, SDS-PAGE)
Cloning: the 6*His-tagged ArnT gene-encoded plasmids are transformed into Escherichia coli NovaBlue (Novagen) cells for protein expression. The gene is knocked out of the chromosomal DNA of BL21 (BL21(DE3)DELTAArnT), leaving the plasmid-encoded ArnT to be the only ArnT expressed in the system
Purification: purifiation of 6*His-tagged ArnT. HisLink nickel affinity chromatography coupled with anion exchange chromatography results in the best overall purifiation strategy for dodecylmaltoside-solubilized ArnT
Names used: 4-amino-4-deoxy-L-arabinose transferase; arnT; L-Ara4N transferase

Herrera, C.M.; Hankins, J.V.; Trent, M.S. Activation of PmrA inhibits LpxT-dependent phosphorylation of lipid A promoting resistance to antimicrobial peptides (2010), Mol. Microbiol., 76, 1444-1460.
Organisms: Escherichia coli
Protein: arnT (P76473)
Function: malfunction (LpxT-dependent lipid A modification is not restored in arnT or eptA mutants); physiological function (PmrA controls synthesis of both ArnT and EptA)
Localisation: plasma membrane
Names used: arnT

Tavares-Carreon, F.; Fathy Mohamed, Y.; Andrade, A.; Valvano, M.A. ArnT proteins that catalyze the glycosylation of lipopolysaccharide share common features with bacterial N-oligosaccharyltransferases (2016), Glycobiology, 26, 286-300.
Organisms: Burkholderia cenocepacia, Salmonella enterica
Protein: serovar typhimurium [Salmonella enterica]
Natural substrates and products: 4-amino-4-deoxy-alpha-L-arabinopyranosyl ditrans,octacis-undecaprenyl phosphate + alpha-Kdo-(2->4)-alpha-Kdo-(2->6)-lipid A -> alpha-Kdo-(2->4)-Kdo-(2->6)-[4-P-L-Ara4N]-lipid A + ditrans,octacis-undecaprenyl phosphate [Salmonella enterica, Burkholderia cenocepacia]
Localisation: membrane (integral inner membrane protein) [Salmonella enterica, Burkholderia cenocepacia]
Variants: D39A (inactive) [Burkholderia cenocepacia]; E40A (inactive) [Burkholderia cenocepacia]
Subunits: x * 66300, SDS-PAGE [Salmonella enterica, Burkholderia cenocepacia]
Molecular weight: 66300 Da [Salmonella enterica, Burkholderia cenocepacia]
Names used: arnT [Salmonella enterica, Burkholderia cenocepacia]

Nowicki, E.M.; OBrien, J.P.; Brodbelt, J.S.; Trent, M.S. Extracellular zinc induces phosphoethanolamine addition to Pseudomonas aeruginosa lipid A via the ColRS two-component system (2015), Mol. Microbiol., 97, 166-178.
Organisms: Pseudomonas aeruginosa
Natural substrates and products: 4-amino-4-deoxy-alpha-L-arabinopyranosyl ditrans,octacis-undecaprenyl phosphate + alpha-Kdo-(2->4)-alpha-Kdo-(2->6)-lipid A -> alpha-Kdo-(2->4)-Kdo-(2->6)-[4-P-L-Ara4N]-lipid A + ditrans,octacis-undecaprenyl phosphate
Expression: down-regulated (2 mM Zn2+ downregulates the enzyme transcription by over 4fold)
Names used: arnT

Tavares-Carreon, F.; Patel, K.B.; Valvano, M.A. Burkholderia cenocepacia and Salmonella enterica ArnT proteins that transfer 4-amino-4-deoxy-l-arabinose to lipopolysaccharide share membrane topology and functional amino acids (2015), Sci. Rep., 5, 10773.
Organisms: Salmonella enterica
Natural substrates and products: 4-amino-4-deoxy-alpha-L-arabinopyranosyl ditrans,octacis-undecaprenyl phosphate + alpha-Kdo-(2->4)-alpha-Kdo-(2->6)-lipid A -> alpha-Kdo-(2->4)-Kdo-(2->6)-[4-P-L-Ara4N]-lipid A + ditrans,octacis-undecaprenyl phosphate
Localisation: membrane
Variants: E493C (inactive); K69C (inactive); R254C (inactive); Y34C (inactive)
Subunits: x * 63000, SDS-PAGE; x * 66300, calculated from amino acid sequence
Molecular weight: 63000 Da (x * 63000, SDS-PAGE); 66300 Da
Cloning: expressed in Escherichia coli CC118 cells
Names used: arnT

Petrou, V.; Herrera, C.; Schultz, K.; Clarke, O.; Vendome, J.; Tomasek, D.; Banerjee, S.; Rajashankar, K.; Dufrisne, M.; Kloss, B.; Kloppmann, E.; Rost, B.; Klug, C.; Trent, M.; Shapiro, L.; Mancia, F. Structures of aminoarabinose transferase ArnT suggest a molecular basis for lipid A glycosylation. (2016), Science, 351, 608-612.
Organisms: Cupriavidus metallidurans, Cupriavidus metallidurans CH34
Natural substrates and products: 4-amino-4-deoxy-alpha-L-arabinopyranosyl ditrans,octacis-undecaprenyl phosphate + alpha-Kdo-(2->4)-alpha-Kdo-(2->6)-lipid A -> alpha-Kdo-(2->4)-Kdo-(2->6)-[4-P-L-Ara4N]-lipid A + ditrans,octacis-undecaprenyl phosphate [Cupriavidus metallidurans, Cupriavidus metallidurans CH34]
Metals and ions: Zn2+ (contains Zn2+) [Cupriavidus metallidurans]
Localisation: membrane [Cupriavidus metallidurans]
Variants: E84A (inactive) [Cupriavidus metallidurans]
Cloning: expressed in Escherichia coli BL21(DE3) cells [Cupriavidus metallidurans]
Names used: 4-amino-4-deoxy-L-arabinose transferase [Cupriavidus metallidurans]; aminoarabinose transferase [Cupriavidus metallidurans]; arnT [Cupriavidus metallidurans]

Sato, T.; Shiraishi, T.; Hiyama, Y.; Honda, H.; Shinagawa, M.; Usui, M.; Kuronuma, K.; Masumori, N.; Takahashi, S.; Tamura, Y.; Yokota, S.I. Contribution of novel amino acid alterations in PmrA or PmrB to colistin resistance in mcr-negative Escherichia coli clinical isolates, including major multidrug-resistant lineages O25b H4-ST131-H30Rx and Non-x (2018), Antimicrob. Agents Chemother., 62, e00864-18 .
Organisms: Escherichia coli
Protein: isolates SRE34, SRE44, SME296, and SME222
Natural substrates and products: 4-amino-4-deoxy-alpha-L-arabinopyranosyl ditrans,octacis-undecaprenyl phosphate + alpha-Kdo-(2->4)-alpha-Kdo-(2->6)-lipid A -> alpha-Kdo-(2->4)-alpha-Kdo-(2->6)-[4-P-L-Ara4N]-lipid A + ditrans,octacis-undecaprenyl phosphate
Expression: up-regulated (colistin-resistant Escherichia coli isolates display significantly increased mRNA levels for the enzyme gene)
Names used: arnT; undecaprenyl phosphate-alpha-4-amino-4-deoxy-L-arabinose arabinosyl transferase

Olagnon, C.; Monjaras Feria, J.; Gruenwald-Gruber, C.; Blaukopf, M.; Valvano, M.A.; Kosma, P. Synthetic phosphodiester-linked 4-amino-4-deoxy-L-arabinose derivatives demonstrate that ArnT is an inverting aminoarabinosyl transferase (2019), Chembiochem, 20, 2936-2948 .
Organisms: Burkholderia cenocepacia
Natural substrates and products: 4-amino-4-deoxy-alpha-L-arabinopyranosyl ditrans,octacis-undecaprenyl phosphate + alpha-Kdo-(2->4)-alpha-Kdo-(2->6)-lipid A -> alpha-Kdo-(2->4)-alpha-Kdo-(2->6)-[4-P-L-Ara4N]-lipid A + ditrans,octacis-undecaprenyl phosphate
Substrates and products: (2Z)-3,7-dimethylocta-2,6-dien-1-yl 1-O-(4-amino-4-deoxy-alpha-L-arabinopyranosyl) phosphate + alpha-Kdo-(2->4)-alpha-Kdo-(2->6)-lipid A -> ?; no activity with (2Z)-3,7-dimethylocta-2,6-dien-1-yl 1-O-(4-amino-4-deoxy-beta-L-arabinopyranosyl) phosphate and (2E)-3,7-dimethylocta-2,6-dien-1-yl 1-O-(4-amino-4-deoxy-alpha-L-arabinopyranosyl) phosphate
Localisation: membrane
Subunits: x * 71800, FLAG-His10-tagged protein, SDS-PAGE
Cloning: expressed as FLAG-His10-tagged protein in Escherichia coli DH5alpha cells
Names used: arnT